Ivermectin
Chlorocebus aethiops, Comparative Toxicogenomics Database, MeSH D007559

Ivermectin affects the localization of protein:
- KPNA2 (PMID 34696514)

Interactions in context:
- Atorvastatin promotes the reaction [Ivermectin affects the localization of KPNA2 protein] (PMID 34696514)
- Ivermectin promotes the reaction [Atorvastatin affects the localization of KPNA2 protein] (PMID 34696514)

Effects on cell and tissue processes:
- Ivermectin results in decreased viral entry into host cell, in Vero Cells (PMID 32251768)
